5alpha-androstan-1,3,17-trione (cpd39198) in ModelSEED biochemistry

formula C19H25O3, charge -1; SMILES C[C@]12C(=O)[CH-]C(=O)C[C@@H]1CC[C@@H]1[C@@H]2CC[C@]2(C)C(=O)CC[C@@H]12; InChIKey WEZXKCPGJDARRH-HYCFJWNYSA-N

Synonyms: androstan-1,3,17-trione

MetaCyc CPD-23356; ChEBI 157755

Formed in:
- H2O + Sulfur-Acceptors + 5alpha-androst-1-ene-3,17-dione <=> 3 H+ + Donor-H2 + 5alpha-androstan-1,3,17-trione (rxn55966)
- Sulfur-Acceptors + 1-hydroxy-5alpha-androstan-3,17-dione <=> 3 H+ + Donor-H2 + 5alpha-androstan-1,3,17-trione (rxn55970)
- H2O + Acceptor + 5alpha-androst-1-ene-3,17-dione <=> Donor-H2 + 5alpha-androstan-1,3,17-trione (rxn58514)
- Acceptor + 17beta-hydroxyandrostan-1,3-dione <=> Donor-H2 + 5alpha-androstan-1,3,17-trione (rxn60503)
- Acceptor + 1-hydroxy-5alpha-androstan-3,17-dione <=> Donor-H2 + 5alpha-androstan-1,3,17-trione (rxn60662)
Consumed in:
- H2O + 5alpha-androstan-1,3,17-trione => 1,17-dioxo-2,3-seco-androstan-3-oate (rxn58522)